FSCN1: innate immunity interactions
Curated in InnateDB. Organism: Homo sapiens.

NFKB1 physically associates with FSCN1 promoter (physical association; NFKB1 DNA, FSCN1 DNA). chromatin immunoprecipitation assay, gastric adenocarcinoma cell line, PMID 24527098
STAT3 physically associates with FSCN1 promoter (physical association; FSCN1 DNA). chromatin immunoprecipitation assay, gastric adenocarcinoma cell line, PMID 24527098